D-glycero-alpha-D-manno-heptose-1,7-bisphosphate 7-phosphatase
Rhea reaction RHEA:28522

Enzyme classification: EC 3.1.3.83, D-glycero-alpha-D-manno-heptose-1,7-bisphosphate 7-phosphatase
Equation: D-glycero-alpha-D-manno-heptose 1,7-bisphosphate + H2O = D-glycero-alpha-D-manno-heptose 1-phosphate + phosphate
Left side:
- D-glycero-alpha-D-manno-heptose 1,7-bisphosphate [D-glycero-α-D-manno-heptose 1,7-bisphosphate(4−)]: CHEBI:60207; formula C7H12O13P2, charge -4; SMILES O=P([O-])([O-])OC[C@@H](O)[C@H]1O[C@H](OP(=O)([O-])[O-])[C@@H](O)[C@@H](O)[C@@H]1O
- H2O [water]: CHEBI:15377; formula H2O, charge 0; SMILES O
Right side:
- D-glycero-alpha-D-manno-heptose 1-phosphate [D-glycero-α-D-manno-heptose 1-phosphate(2−)]: CHEBI:61574; formula C7H13O10P, charge -2; SMILES O=P([O-])([O-])O[C@H]1O[C@H]([C@H](O)CO)[C@@H](O)[C@H](O)[C@@H]1O
- phosphate [hydrogenphosphate]: CHEBI:43474; formula HO4P, charge -2; SMILES O=P([O-])([O-])O
Reaction SMILES (left to right): [H][C@]1([C@H](O)COP(=O)([O-])[O-])O[C@H](OP(=O)([O-])[O-])[C@@H](O)[C@@H](O)[C@@H]1O.[H]O[H]>>[H][C@]1([C@H](O)CO)O[C@H](OP(=O)([O-])[O-])[C@@H](O)[C@@H](O)[C@@H]1O.O=P([O-])([O-])O
Status: approved, chemically balanced.
Cross-references: MetaCyc RXN-11365; KEGG R09771
Specific form of: D-glycero-D-manno-heptose 1,7-bisphosphate + H2O = D-glycero-D-manno-heptose 1-phosphate + phosphate (RHEA:48504)

Enzymes curated in Swiss-Prot (9 proteins, 9 organisms):
- Aneurinibacillus thermoaerophilus: gmhB, D-glycero-alpha-D-manno-heptose-1,7-bisphosphate 7-phosphatase (Q9AGY5; experimental; PMID:11279237)
- Bacteroides thetaiotaomicron (strain ATCC 29148 / DSM 2079 / JCM 5827 / CCUG 10774 / NCTC 10582 / VPI-5482 / E50): gmhB, D-glycero-alpha-D-manno-heptose-1,7-bisphosphate 7-phosphatase (Q8AAI7; experimental; PMID:20050615)
- Campylobacter jejuni subsp. jejuni serotype O:2 (strain ATCC 700819 / NCTC 11168): gmhB, D-glycero-alpha-D-manno-heptose-1,7-bisphosphate 7-phosphatase (Q6TG07; experimental; PMID:31449400)
- Burkholderia mallei (strain ATCC 23344): gmhB, D-glycero-alpha-D-manno-heptose-1,7-bisphosphate 7-phosphatase (Q9AI34)
- Clostridium acetobutylicum (strain ATCC 824 / DSM 792 / JCM 1419 / IAM 19013 / LMG 5710 / NBRC 13948 / NRRL B-527 / VKM B-1787 / 2291 / W): gmhB, D-glycero-alpha-D-manno-heptose-1,7-bisphosphate 7-phosphatase (Q97EQ5)
- Mycobacterium bovis (strain ATCC BAA-935 / AF2122/97): gmhB, D-glycero-alpha-D-manno-heptose-1,7-bisphosphate 7-phosphatase (Q7U2U1)
- Mycobacterium tuberculosis (strain ATCC 25618 / H37Rv): gmhB, D-glycero-alpha-D-manno-heptose-1,7-bisphosphate 7-phosphatase (P9WMV3)
- Mycobacterium tuberculosis (strain CDC 1551 / Oshkosh): gmhB, D-glycero-alpha-D-manno-heptose-1,7-bisphosphate 7-phosphatase (P9WMV2)
- Photorhabdus laumondii subsp. laumondii (strain DSM 15139 / CIP 105565 / TT01) (Photorhabdus luminescens subsp. laumondii): gmhB2, D-glycero-alpha-D-manno-heptose-1,7-bisphosphate 7-phosphatase (Q7MY63)

Literature: PMID:11751812, PMID:20050615, PMID:12101286, PMID:11279237
